Organism: Homo sapiens

Regulation collected from pathway and interaction resources:
1. FOXP3 (Forkhead box protein P3) regulates transcription of [this gene product] [HTRIdb; PMID 20554955]

Intercellular roles and location: plasma membrane, receptor

Target: TRBJ2-5
Identifier: A0A0A0MTA4
Protein name: T cell receptor beta joining 2-5